Candidate Homo sapiens genes, from OCR of the figure and alias matching: CTNND1, RUNX2, AXIN2, LGR5, TRIM21, SETD7, CCND1, YY2, CCNT2, CCNA2

Paper: PMC8946661
Pathway figure: Systematic Review to Define the Multi-Faceted Role of Lysine Methyltransferase SETD7 in Cancer
